p-coumaric acid
Mus musculus, Comparative Toxicogenomics Database, MeSH C495469

P-coumaric acid results in increased expression of mRNA:
- Il6, Pik3r1, Pparg, Slc2a4, Tnf (PMID 21870829)
- Cpt1a (PMID 23810795)

P-coumaric acid results in decreased expression of protein:
- Cebpa, Pparg (PMID 23810795)

P-coumaric acid results in decreased expression of mRNA:
- Fasn, Hmgcr (PMID 21870829)

P-coumaric acid results in decreased activity of protein:
- Pck1, Pygl (PMID 34342938)

P-coumaric acid results in increased activity of protein:
- Gys2 (PMID 34342938)

P-coumaric acid results in increased expression of protein:
- Insr (PMID 34342938)

P-coumaric acid results in decreased expression of protein alternative form:
- Srebf1 (PMID 23810795)

Interactions in context:
- [procyanidin B1 co-treated with p-coumaric acid] results in increased activity of GYS2 protein (PMID 34342938)
- [p-coumaric acid co-treated with procyanidin B1] results in increased expression of INSR protein (PMID 34342938)
- p-coumaric acid results in increased expression of and results in increased phosphorylation of IRS1 protein (PMID 34342938)
- [procyanidin B1 co-treated with p-coumaric acid] results in increased expression of and results in increased phosphorylation of IRS1 protein (PMID 34342938)
- p-coumaric acid inhibits the reaction [Lipopolysaccharides results in increased activity of NOS2 protein] (PMID 22366099)
- p-coumaric acid inhibits the reaction [Lipopolysaccharides results in increased expression of NOS2 mRNA] (PMID 22366099)
- p-coumaric acid inhibits the reaction [Lipopolysaccharides results in increased expression of NOS2 protein] (PMID 22366099)
- [p-coumaric acid results in decreased expression of NOS2 protein] which results in decreased chemical synthesis of Nitric Oxide (PMID 22366099)
- [procyanidin B1 co-treated with p-coumaric acid] results in decreased activity of PCK1 protein (PMID 34342938)
- [procyanidin B1 co-treated with p-coumaric acid] results in decreased activity of PYGL protein (PMID 34342938)

Effects on cell and tissue processes:
- [p-coumaric acid co-treated with procyanidin B1] results in increased negative regulation of detection of glucose, in Blood (PMID 34342938)
- p-coumaric acid results in increased negative regulation of detection of glucose, in Blood (PMID 34342938)
- p-coumaric acid affects negative regulation of fat cell differentiation, in 3T3-L1 Cells (PMID 23810795)
- [p-coumaric acid co-treated with procyanidin B1] results in increased negative regulation of gluconeogenesis, in Blood (PMID 34342938)
- p-coumaric acid results in increased negative regulation of gluconeogenesis, in Blood (PMID 34342938)
- [p-coumaric acid co-treated with procyanidin B1] results in decreased negative regulation of glycogen biosynthetic process, in Blood (PMID 34342938)
- p-coumaric acid results in decreased negative regulation of glycogen biosynthetic process, in Blood (PMID 34342938)
- [p-coumaric acid co-treated with procyanidin B1] results in increased negative regulation of insulin secretion, in Blood (PMID 34342938)
- p-coumaric acid results in increased negative regulation of insulin secretion, in Blood (PMID 34342938)
- p-coumaric acid affects positive regulation of cAMP-dependent protein kinase activity, in 3T3-L1 Cells (PMID 23810795)
- p-coumaric acid affects positive regulation of fatty acid beta-oxidation, in 3T3-L1 Cells (PMID 23810795)
- [p-coumaric acid co-treated with procyanidin B1] results in increased positive regulation of glucose metabolic process, in Blood (PMID 34342938)
- [[p-coumaric acid co-treated with procyanidin B1] results in increased positive regulation of glucose metabolic process] which results in decreased abundance of Blood Glucose, in Blood (PMID 34342938)
- p-coumaric acid results in increased positive regulation of glucose metabolic process, in Blood (PMID 34342938)
- [p-coumaric acid results in increased positive regulation of glucose metabolic process] which results in decreased abundance of Blood Glucose, in Blood (PMID 34342938)
